DNA topoisomerase (gene TOP3A, UniProt A0JN73, BMDBP01051)

Organism: Bos taurus
Type: enzyme
General function: Replication, recombination and repair
Specific function: Introduces a single-strand break via transesterification at a target site in duplex DNA. Releases the supercoiling and torsional tension of DNA introduced during the DNA replication and transcription by transiently cleaving and rejoining one strand of the DNA duplex. The scissile phosphodiester is attacked by the catalytic tyrosine of the enzyme, resulting in the formation of a DNA-(5'-phosphotyrosyl)-enzyme intermediate and the expulsion of a 3'-OH DNA strand.

Associated metabolites
Zinc